Possible Homo sapiens genes, matched automatically to the figure's text: IL24, IL22RA1, IL20RB, JAK1, TYK2, S100A7, MUC1, SOCS3, FLG
Possible Mus musculus genes, matched automatically to the figure's text: Il24, Il22ra1, Il20rb, Jak1, Tyk2, Il20ra, Muc1, Socs3, Flg, Loricrin

Caption: The IL-24 signaling. IL-24 signals through the heterodimeric receptor, IL-20RA/IL-20RB and IL-22RA1/IL-20RB. Both receptors signal through the STAT-JAK signaling pathway for the regulation of gene expression.
Paper: Interleukin-24 Immunobiology and Its Roles in Inflammatory Diseases. Yajie Zhong, et al. Int J Mol Sci. 2022 Jan;23(2):627. PMC8776082, F1
Pathway figure: Interleukin-24 Immunobiology and Its Roles in Inflammatory Diseases
